Relations of Homo sapiens CSK in PhosphoSitePlus, through Pathway Commons

CSK changes the state of LCK [PMID 1639064, 1696179, 2141684, 2415973, 2503711, 3352600 and 78 more]; SRC [PMID 1383688, 1696179, 2136766, 2415973, 7477410, 7578094 and 404 more].
CSK controls phosphorylation of EEF2 [PMID 15592455, 20562096, 24648518]; FYN [PMID 1533589, 1696179, 1699196, 1985196, 2415973, 7477410 and 29 more]; HCK [PMID 1696179, 2415973, 7477410, 7730365, 9425276, 9742401 and 68 more]; LCK [PMID 1639064, 1696179, 2141684, 2415973, 2503711, 3352600 and 74 more]; MAPT [PMID 9832145, 16923168, 17562708, 19542604, 20110615, 36379402]; PTPRC [PMID 7507203]; SRC [PMID 1383688, 1696179, 2136766, 2415973, 7477410, 7578094 and 404 more]; YES1 [PMID 1696179, 2415973, 7477410, 7690925, 7730365, 9425276 and 29 more].
CSK has its phosphorylation controlled by PRKACA [PMID 11181701, 12600271, 17389760, 29464048, 31125786].